ARIH1: innate immunity interactions
Curated in InnateDB. Organism: Homo sapiens.

ZFP41 interacts with ARIH1 (physical association). anti tag coimmunoprecipitation, epithelial cell, embryonic kidney cell line, PMID 26186194
ZNF501 interacts with ARIH1 (physical association). anti tag coimmunoprecipitation, epithelial cell, embryonic kidney cell line, PMID 26186194